Organism: Salmonella enterica subsp. enterica serovar Typhimurium str. 14028S
Specific function: Component of Salmonella pathogenicity island 2 (SPI-2) type III secretion system, required for secretion of some type III-secreted effectors including the SpvB exotoxin.
Domains: FHIPEP (PF00771)

Pathways:
Bacterial secretion system (map03070)

Associated metabolites:
Exotoxin

Gene Ontology:
Biological process: protein secretion
Cellular component: plasma membrane; integral to membrane

References:
PMID 19897643, PMID 12438395

Protein: Secretion system apparatus protein SsaV (gene SSAV, UniProt D0ZWU0, HMDBP13480)